MNXR168674: reaction in the MetaNetX namespace

Reaction: N-(4Z,7Z,10Z,13Z,16Z,19Z)-docosahexaenoyl-sn-glycero-3-phosphoethanolamine (MNXM147174) + H2O (WATER) = H(+) (MNXM1) + N-(4Z,7Z,10Z,13Z,16Z,19Z)-docosahexaenoyl ethanolamine (MNXM51433) + sn-glycerol 3-phosphate (MNXM66)
Mass and charge balanced.

The same reaction in each source database:
- Rhea 45444: N-(4Z,7Z,10Z,13Z,16Z,19Z)-docosahexaenoyl-sn-glycero-3-phosphoethanolamine + H2O = N-(4Z,7Z,10Z,13Z,16Z,19Z)-docosahexaenoyl ethanolamine + sn-glycerol 3-phosphate + H(+)
